Pathway figure: Chromatin-remodeling factors affect the cell cycle
Paper: Connecting Chromatin Modifying Factors to DNA Damage Response. Weiwei Lai, et al. Int J Mol Sci. 2013 Feb;14(2):2355-2369. PMC3587991, F2
Candidate Homo sapiens genes, from OCR of the figure and alias matching: ATM, HK1, HK2, STAG3, SMC1A, SMC3, CHD4

Caption: Chromatin-remodeling factors affect the cell cycle. On one hand, damage signals induce deacetylation of p53; in turn, the chromodomain helicase DNA-binding protein 4 (CHD4) prevents entry into S phase. On the other hand, CHRAC (CHRomatin accessibility complex), ACF1 (ATP-dependent chromatin assembly and remodeling factor 1) and cohesin are affected by checkpoint kinases after the ATM signaling pathway is activated by DNA damage, which prevents the activation of CDC25 and the transition from G2 to M.
